istradefylline
Mus musculus, Comparative Toxicogenomics Database, MeSH C111599

Effects on cell and tissue processes:
- Cannabidiol promotes the reaction [Dronabinol inhibits the reaction [istradefylline results in increased locomotion involved in locomotory behavior]] (PMID 30610611)
- Dronabinol inhibits the reaction [istradefylline results in increased locomotion involved in locomotory behavior] (PMID 30610611)
- istradefylline results in increased locomotion involved in locomotory behavior (PMID 30610611)
